Curated chemical-gene interactions, Comparative Toxicogenomics Database
Organism: Rattus norvegicus

Interactions in context:
- the compound inhibits the reaction [SLC28A1 protein results in increased uptake of Uridine] (PMID 8713072)

Compound: Idoxuridine (MeSH D007065)
